MNXR138704: Pheophorbide demethoxycarbonylase

Reaction: methyl formate + Pyropheophorbide a = Pheophorbide a
Not balanced or not checked.
Compounds:
- methyl formate (MNXM149108; chebi:77699), C2H4O2, charge 0, SMILES COC=O
- Pyropheophorbide a (MNXM733063; biggM:pyphphbda)
- Pheophorbide a (MNXM741384; biggM:phphbda)

The same reaction in each source database:
- BiGG PHPHBDDMC (Pheophorbide demethoxycarbonylase): Methyl formate + Pyropheophorbide a = 3 H+ + Pheophorbide a
